Organism: Pseudothermotoga lettingae (strain ATCC BAA-301 / DSM 14385 / NBRC 107922 / TMO) (Thermotoga lettingae)

Sub-pathway: 5-amino-1-(5-phospho-D-ribosyl)imidazole from N(2)-formyl-N(1)-(5-phospho-D-ribosyl)glycinamide
Step 1 of 2: Phosphoribosylformylglycinamidine synthase subunit PurL, gene purL (Tlet_1913), UniProt A8F8I3, EC 6.3.5.3
  N(2)-formyl-N(1)-(5-phospho-beta-D-ribosyl)glycinamide + L-glutamine + ATP + H2O = 2-formamido-N(1)-(5-O-phospho-beta-D-ribosyl)acetamidine + L-glutamate + ADP + phosphate + H(+) [RHEA:17129]
  Location: Cytoplasm
  Evidence for the pathway: by sequence model
Step 1 of 2: Phosphoribosylformylglycinamidine synthase subunit PurQ, gene purQ (Tlet_1914), UniProt A8F8I4, EC 6.3.5.3, 3.5.1.2
  N(2)-formyl-N(1)-(5-phospho-beta-D-ribosyl)glycinamide + L-glutamine + ATP + H2O = 2-formamido-N(1)-(5-O-phospho-beta-D-ribosyl)acetamidine + L-glutamate + ADP + phosphate + H(+) [RHEA:17129]
  L-glutamine + H2O = L-glutamate + NH4(+) [RHEA:15889]
  Location: Cytoplasm
  Evidence for the pathway: by sequence model
Step 2 of 2: Phosphoribosylformylglycinamidine cyclo-ligase, gene purM (Tlet_1911), UniProt A8F8I1, EC 6.3.3.1
  2-formamido-N(1)-(5-O-phospho-beta-D-ribosyl)acetamidine + ATP = 5-amino-1-(5-phospho-beta-D-ribosyl)imidazole + ADP + phosphate + H(+) [RHEA:23032]
  Location: Cytoplasm
  Evidence for the pathway: by sequence model

Pathway: IMP biosynthesis via de novo pathway (purine metabolism) in Pseudothermotoga lettingae (strain ATCC BAA-301 / DSM 14385 / NBRC 107922 / TMO) (Thermotoga lettingae).
